MNXR198047: GDP-mannose:GlcA-beta-(1->2)-D-Man-alpha-(1->3)-D-Glc-beta-(1->4)-D-Glc-alpha-1-diphospho-ditrans,octacis-undecaprenol 4-beta-mannosyltransferase

Reaction: GDP (MNXM1103285) + D-Man-beta-(1->4)-GlcA-beta-(1->2)-D-Man-alpha-(1->3)-D-Glc-beta-(1->4)-D-Glc-alpha-1-diphospho-ditrans,octacis-undecaprenol (MNXM1371553) + H(+) (MNXM1) = GDP-alpha-D-mannose (MNXM1104188) + D-GlcA-beta-(1->2)-D-Man-alpha-(1->3)-D-Glc-beta-(1->4)-D-Glc-alpha-1-diphospho-ditrans,octacis-undecaprenol (MNXM1371512)
Mass and charge balanced.
EC numbers: 2.4.1.251 (GlcA-beta-(1->2)-D-Man-alpha-(1->3)-D-Glc-beta-(1->4)-D-Glc-alpha-1-diphospho-ditrans,octacis-undecaprenol 4-beta-mannosyltransferase)

The same reaction in each source database:
- KEGG R09734 (GDP-mannose:GlcA-beta-(1->2)-D-Man-alpha-(1->3)-D-Glc-beta-(1->4)-D-Glc-alpha-1-diphospho-ditrans,octacis-undecaprenol 4-beta-mannosyltransferase): GDP-mannose + D-GlcA-beta-(1->2)-D-Man-alpha-(1->3)-D-Glc-beta-(1->4)-D-Glc-alpha-1-diphospho-ditrans,octacis-undecaprenol <=> GDP + D-Man-beta-(1->4)-GlcA-beta-(1->2)-D-Man-alpha-(1->3)-D-Glc-beta-(1->4)-D-Glc-alpha-1-diphospho-ditrans,octacis-undecaprenol
